Curated chemical-gene interactions, Comparative Toxicogenomics Database
Organism: Echinococcus granulosus

The compound results in increased expression of protein:
- CASP12, CASP3, HSPA5 (PMID 29684096)

Effects on cell and tissue processes:
- the compound affects calcium ion homeostasis, in Body Regions (PMID 29684096)
- the compound results in increased reactive oxygen species biosynthetic process, in Body Regions (PMID 29684096)

Compound: Arsenic Trioxide (MeSH D000077237)
